Application of DARPins in cancer cell visualization and elimination
DARPins: Promising Scaffolds for Theranostics. O. N. Shilova, et al. Acta Naturae. 2019 Oct-Dec;11(4):42-53. PMC6977956, Fig. 2

Application of DARPins in cancer cell visualization and elimination. DARPins can inhibit cell signaling molecules, thus suppressing cell proliferation, or serve as targeting modules for the delivery of various agents: radionuclides, nanoparticles or liposomes, photosensitizers, protein toxins, oncolytic viruses, and lymphocytes with chimeric antigenic receptors. HER2 – human epidermal growth factor receptor 2; NP – nanoparticle; ROS – reactive oxygen species; PI3K – phosphoinositide-3-kinase; Ras – small GTPase Ras; CAR – chimeric antigen receptor; CAR-T – T-lymphocyte expressing the chimeric antigen receptor; FAS – death receptor (CD95, APO-1), an inducer of extrinsic apoptosis pathway; FASL – ligand of the FAS receptor (CD95L, CD178); ETA – truncated Pseudomonas aeruginosa exotoxin A
